UMP biosynthesis via de novo pathway in Kluyveromyces lactis (strain ATCC 8585 / CBS 2359 / DSM 70799 / NBRC 1267 / NRRL Y-1140 / WM37) (Yeast) (Candida sphaerica)

Class: Pyrimidine metabolism

Member: Dihydroorotate dehydrogenase (fumarate), gene URA1 (KLLA0C19360g), UniProt Q7Z895, EC 1.3.98.1
  (S)-dihydroorotate + fumarate = orotate + succinate [RHEA:30059]
  Cofactors: FMN
  Location: Cytoplasm

Sub-pathway: orotate from (S)-dihydroorotate (quinone route)
Step 1 of 1: Dihydroorotate dehydrogenase (quinone), mitochondrial, gene URA9 (KLLA0C09240g), UniProt Q6CTX8, EC 1.3.5.2
  (S)-dihydroorotate + a quinone = orotate + a quinol [RHEA:30187]
  Cofactors: FMN
  Location: Mitochondrion inner membrane; Single-pass membrane protein
  Function: Catalyzes the conversion of dihydroorotate to orotate with quinone as electron acceptor.

Sub-pathway: UMP from orotate
Step 1 of 2: Orotate phosphoribosyltransferase, gene URA5 (KLLA0D01903g), UniProt O13474, EC 2.4.2.10
  orotidine 5'-phosphate + diphosphate = orotate + 5-phospho-alpha-D-ribose 1-diphosphate [RHEA:10380]
Step 2 of 2: Orotidine 5'-phosphate decarboxylase, gene URA3 (KLLA0E22902g), UniProt P07922, EC 4.1.1.23
  orotidine 5'-phosphate + H(+) = UMP + CO2 [RHEA:11596]
